HCAR1: pathway-derived functional interactions
Reactome functional interaction network. Organism: Homo sapiens.

- HCAR1 is functionally linked, without direction, to [same complex, shared input] GNAI1, GNAI2, GNAI3, GNAT3, GNB1, GNG2.
- HCAR1 is inhibited by (-) [inhibition] GPSM1, GPSM3.